Protein: EIF6 (eukaryotic translation initiation factor 6)
Species: Homo sapiens
Database: PhosphoSitePlus regulatory sites
Protein type: Nucleolus; Translation; Translation initiation
UniProt: P56537

Modified sites with a known effect (6):
- S174 phosphorylation: IEDQDELsSLLQVPL | domain eIF-6 | function: intracellular localization | note: required for the nuclear export of eIF6 | PMID 21084295
- S175 phosphorylation: EDQDELSsLLQVPLV | domain eIF-6 | function: intracellular localization | note: required for the nuclear export of eIF6 | PMID 21084295
- T231 phosphorylation: LNEAQPStIATSMRD | function: intracellular localization | process: translation, altered | PMID 32703900
- S235 phosphorylation: QPSTIATsMRDSLID | function: activity, induced; molecular association, regulation; intracellular localization | process: carcinogenesis, induced; translation, altered; translation, induced | other binding: Other (disrupted) | PMID 14654845; 21665150; 32703900
- S239 phosphorylation: IATSMRDsLIDSLT_ | function: intracellular localization | process: translation, altered | PMID 32703900
- S243 phosphorylation: MRDSLIDsLT_____ | function: intracellular localization | process: translation, altered | PMID 32703900
